SynGO synapse annotation of Kcnj11
GO-CAM causal activity model. Organism: Rattus norvegicus.
Rationale: Immuno gold labeling of Kir6.2 channels. Fig.1: "We first examined the expression of KATP channels in the hippocampus by immunogold labeling of the Kir6.1 (Fig. 1a) and Kir6.2 (Fig. 1b) subunits. Overall, the labeling shows that both Kir6.1 and Kir6.2 proteins are found on synaptic membranes of terminals and spines as well as in vesicular structures within the synaptic cytoplasm. By comparing the labeling patterns between Kir6.1 and Kir6.2 proteins, we found that the Kir6.1 subunits were located predominantly in the pre-synaptic membrane (active zone), whereas Kir6.2 subunit was most likely to be located in the perisynaptic area of the terminals (Fig. 1c and d). These findings indicate that Kir6.1 proteins in the pre-synaptic terminal are concentrated within the synaptic active zone. ". Experimental description: The post-embedding immuno-gold method has been described (Wang et al. 1998; Zhao et al. 1998). In this study, sections from the CA1 stratum radiatum of the hippocampus of three male Sprague)Dawley rats (37-days old) were studied.
Gene products: Kcnj11

Annotated activities:
1. activity of Kcnj11 [electron microscopy, immunodetection assay: PMID 17883401]
   occurs in: presynaptic membrane (part of glutamatergic synapse (part of hippocampal formation)) [PMID 17883401]